Regulon: ManR1 regulon
Organism: Colwellia psychrerythraea 34H
Source: RegPrecise 3
Regulator type: Transcription factor
Regulation mode: repressor
Size: 7 genes in 3 operons
Method: comparative genomics reconstruction; positions are relative to the first gene's start codon
Biological process: Mannosides utilization; Mannose utilization
Effector: Mannose
Regulator family: LacI
Regulator locus tag: CPS_2652
Regulog: ManR1 - Alteromonadales

Regulated operons:
Operon omp(Man)
  Sites: GCATTGGAACGTTCCAATTA at -152 (score 6.4); ATAACGGAACGTTCCACTTA at -64 (score 5.5)
  omp(Man) (CPS_2653): Mannosides-regulated TonB-dependent outer membrane receptor
Operon manR1
  Site: TTTTTGGAACGTTCCAATTA at -102 (score 6.8)
  manR1 (CPS_2652): Transcriptional regulator of mannoside utilization, LacI family
Operon mnnA1-mnnA1-manP1-manK-manI
  Site: TAATTGGAACGTTCCAAAAA at -40 (score 6.8)
  mnnA1 (CPS_2651): Alpha-1,2-mannosidase
  mnnA1 (CPS_2650): Alpha-1,2-mannosidase
  manP1 (CPS_2649): Predicted mannose transporter, GGP family
  manK (CPS_2648): Fructokinase in mannoside utilization gene cluster (EC 2.7.1.4)
  manI (CPS_2647): D-mannose isomerase (EC 5.3.1.7)
